Mullerian agenesis
KEGG disease H00600
Also called: Mayer Rokitansky Kuster Hauser syndrome
Category: Reproductive system disease

Mullerian agenesis, also known as Mayer Rokitansky Kuster Hauser (MRKH) syndrome, is characterized by utero-vaginal atresia in an otherwise phenotypically normal female with a normal 46,XX karyotype. It has been reported that Mullerian aplasia and hyperandrogenism is caused by mutations in the WNT4 gene. WNT4, a secreted protein that suppresses male sexual differentiation, is thought to repress the biosynthesis of gonadal androgen in female mammals.

Genes
- WNT4 (Wnt family member 4)

Pathways
- Axon guidance (hsa04360)
- Thyroid hormone signaling pathway (hsa04919)
- Signaling pathways regulating pluripotency of stem cells (hsa04550)
- Wnt signaling pathway (hsa04310)

Subgroups
- Mullerian aplasia and hyperandrogenism

Classification
- Human diseases in ICD-11 classification > 20 Developmental anomalies > Structural developmental anomalies primarily affecting one body system > Structural developmental anomalies of the female genital system > LB44  Structural developmental anomalies of uterus, except cervix

Cross-references
- ICD-11: LB44.Y
- MeSH: C537371
- OMIM: 277000 158330

References
- Cheroki C et al. Report of a del22q11 in a patient with Mayer-Rokitansky-Kuster-Hauser (MRKH) anomaly and exclusion of WNT-4, RAR-gamma, and RXR-alpha as major genes determining MRKH anomaly in a study of 25 affected women. Am J Med Genet A 140:1339-42 (2006) doi:10.1002/ajmg.a.31254
- Biason-Lauber A et al. A WNT4 mutation associated with Mullerian-duct regression and virilization in a 46,XX woman. N Engl J Med 351:792-8 (2004) doi:10.1056/NEJMoa040533
